DNL4 (SGD:S000005531)
GO-CAM causal activity model. Organism: Saccharomyces cerevisiae S288C.

Annotated activities:
- DNL4 has DNA ligase (ATP) activity [direct assay: PMID 9242411]
- DNL4 acts in double-strand break repair via nonhomologous end joining [mutant phenotype: PMID 9242411]
Other statements:
- DNA ligase (ATP) activity
- DNL4 (part of DNA ligase IV complex) [physical interaction: PMID 17567543]